Pathway figure: Brain–immune interaction mechanisms: Implications for cognitive dysfunction in psychiatric disorders
Paper: Brain–immune interaction mechanisms: Implications for cognitive dysfunction in psychiatric disorders. Fangyi Zhao, et al. Cell Prolif. 2022 Oct;55(10):e13295. PMC9528770, F2
Automatic matches of the figure's words to Homo sapiens gene names (unchecked): TRADD, FADD, TRAF2, MTOR

Caption: A diagram of the three most common cytokine pathways concerning cognitive dysfunction in psychiatric disorders. The PI3K/Akt/mTOR signalling pathway and the Ras/Raf/MEK/ERK signalling pathway have been identified as promising therapeutic targets for psychiatric disorder therapy. Amongst them, the mTOR can promote the synthesis of synaptic proteins, and PI3K stimulation can enhance NMDA‐dependent LTD and stimulate the exocytosis of AMPA receptors, contributing to the enhancement of excitatory synaptic transmission. AMPA, alpha‐amino‐3‐hydroxy‐5‐methyl‐4‐isoxazole‐propionic acid; Akt, protein kinase B; ERK, extracellular signal‐regulated kinase; FADD, Fas‐associated death domain protein; GF, growth factor; GSK, glycogen synthase kinase; IKK, IκB kinase; JAK, Janus kinase; LTD, long‐term depression; LTP, long‐term potentiation; mTOR, mechanistic target of rapamycin; NMDA, N‐methyl‐d‐aspartate; NF‐κB, nuclear factor kappa‐light‐chain‐enhancer of activated B cells; PI3K, phosphatidylinositol‐4,5‐bisphosphate 3‐kinase; SOCs, suppressor of cytokines; STAT, signal transducers and activators of transcription; TARDD, TNF‐receptor 1‐associated death domain protein; TRAF2, TNF receptor‐associated factor 2
